MNXR203560: reaction in the MetaNetX namespace

Reaction: S-[(2R)-succino]-(hydroxyimino)ethanethiol + O2 = S-[(2R)-succino]-(hydroxyimino)methanethiol + H(+) + formate
Mass and charge balanced.
Compounds:
- S-[(2R)-succino]-(hydroxyimino)ethanethiol (MNXM1411889; chebi:231918), C6H7NO5S, charge -2, SMILES O=C([O-])C[C@@H](SCC=NO)C(=O)[O-]
- O2 (MNXM735438; chebi:15379), O2, charge 0, SMILES O=O
- S-[(2R)-succino]-(hydroxyimino)methanethiol (MNXM1411935; chebi:232023), C5H5NO5S, charge -2, SMILES O=C([O-])C[C@@H](SC=NO)C(=O)[O-]
- H(+) (MNXM1; mnx:PROTON), H, charge 1, SMILES [H+]
- formate (MNXM39; chebi:15740), CHO2, charge -1, SMILES [H]C(=O)[O-]

The same reaction in each source database:
- Rhea 82387: S-[(2R)-succino]-(hydroxyimino)ethanethiol + O2 = S-[(2R)-succino]-(hydroxyimino)methanethiol + formate + H(+)
